MNXR137454: Octadecynoate (n-C18:2) transport in via uniport

Reaction: octadecadienoate (n-C18:2) (MNXM146422) [side 1] = octadecadienoate (n-C18:2) (MNXM146422) [side 2]
Mass and charge balanced. Transport between compartments.
Compounds:
- octadecadienoate (n-C18:2) (MNXM146422; seedM:cpd16888)

The same reaction in each source database:
- ModelSEED rxn13366 (Octadecynoate (n-C18:2) transport in via uniport; OCDCYAt): octadecadienoate (n-C18:2) [outside] = octadecadienoate (n-C18:2) [inside]
